# Monacolin J acid methylbutanoyltransferase (UniProt Q0C8M0, HMDBP13618); also called Lovastatin biosynthesis cluster protein D, Lovastatin hydrolase, Simvastatin synthase LovD, SV synthase

Organism: Aspergillus terreus NIH2624
EC: 2.3.1.238
Specific function: Monacolin J acid methylbutanoyltransferase; part of the gene cluster that mediates the biosynthesis of lovastatin (also known as mevinolin, mevacor or monacolin K), a hypolipidemic inhibitor of (3S)-hydroxymethylglutaryl-coenzyme A (HMG-CoA) reductase (HMGR) (PubMed:10334994, PubMed:12929390, PubMed:21495633). The first step in the biosynthesis of lovastatin is the production of dihydromonacolin L acid by the lovastatin nonaketide synthase lovB and the trans-acting enoyl reductase lovC via condensation of one acetyl-CoA unit and 8 malonyl-CoA units (PubMed:10334994, PubMed:10381407, PubMed:19900898, PubMed:22733743). Dihydromonacolin L acid is released from lovB by the thioesterase lovG (PubMed:23653178). Next, dihydromonacolin L acid is oxidized by the dihydromonacolin L monooxygenase lovA twice to form monacolin J acid (PubMed:12929390, PubMed:21495633). The 2-methylbutyrate moiety of lovastatin is synthesized by the lovastatin diketide synthase lovF via condensation of one acetyl-CoA unit and one malonyl-CoA unit (PubMed:19530726, PubMed:21069965). Finally, the covalent attachment of this moiety to monacolin J acid is catalyzed by the transesterase lovD to yield lovastatin (PubMed:10334994, PubMed:17113998, PubMed:18988191, PubMed:19875080, PubMed:24727900). LovD has broad substrate specificity and can also convert monacolin J to simvastatin using alpha-dimethylbutanoyl-S-methyl-3-mercaptopropionate (DMB-S-MMP) as the thioester acyl donor, and can also catalyze the reverse reaction and function as hydrolase in vitro (PubMed:19875080). LovD has much higher activity with LovF-bound 2-methylbutanoate than with free diketide substrates (PubMed:21069965).
Domains: Beta-lactamase (PF00144)

## Pathways
lovastatin biosynthesis

## Associated metabolites
HMG-CoA

## Gene Ontology
Molecular function: transferase activity, transferring acyl groups; hydrolase activity

## References
PMID 10334994, PMID 6933445, PMID 10381407, PMID 12929390, PMID 17113998, PMID 18988191, PMID 19875080, PMID 19530726, PMID 19900898, PMID 21069965, PMID 21495633, PMID 23653178, PMID 29236027, PMID 29932104, PMID 22733743, PMID 24727900